ID1 (inhibitor of DNA binding 1)
Homo sapiens, PhosphoSitePlus regulatory sites

Protein type: DNA-binding; Transcription, coactivator/corepressor
UniProt: P41134

Modified sites with a known effect (1):
- S36 phosphorylation: GEVVRCLsEQSVAIS | function: molecular association, regulation; ubiquitination | protein binding: TRAF6 (induced) | PMID 29079782
